MNXR123208: RXN0-5141.c

Reaction: H(+) (MNXM1) + NADPH (MNXM738702) + 4-nitrobenzaldehyde (MNXM8151) = NADP(+) (MNXM5) + 4-nitrobenzyl alcohol (MNXM8153)
Mass and charge balanced.
Compounds:
- H(+) (MNXM1; mnx:PROTON), H, charge 1, SMILES [H+]
- NADPH (MNXM738702; chebi:57783), C21H26N7O17P3, charge -4, SMILES NC(=O)C1=CN([C@@H]2O[C@H](COP(=O)([O-])OP(=O)([O-])OC[C@H]3O[C@@H](N4C=NC5=C4N=CN=C5N)[C@H](OP(=O)([O-])[O-])[C@@H]3O)[C@@H](O)[C@H]2O)C=CC1
- 4-nitrobenzaldehyde (MNXM8151; chebi:66926), C7H5NO3, charge 0, SMILES O=CC1=CC=C([N+](=O)[O-])C=C1
- NADP(+) (MNXM5; chebi:58349), C21H25N7O17P3, charge -3, SMILES NC(=O)C1=CC=C[N+]([C@@H]2O[C@H](COP(=O)([O-])OP(=O)([O-])OC[C@H]3O[C@@H](N4C=NC5=C4N=CN=C5N)[C@H](OP(=O)([O-])[O-])[C@@H]3O)[C@@H](O)[C@H]2O)=C1
- 4-nitrobenzyl alcohol (MNXM8153; chebi:41214), C7H7NO3, charge 0, SMILES O=[N+]([O-])C1=CC=C(CO)C=C1
EC numbers: 1; 1.1.1; 1.1.1.149 (20alpha-hydroxysteroid dehydrogenase); 1.1.1.153 (sepiapterin reductase (L-erythro-7,8-dihydrobiopterin forming)); 1.1.1.184 (carbonyl reductase (NADPH)); 1.1.1.188 (prostaglandin-F synthase); 1.1.1.19 (glucuronate reductase); 1.1.1.2 (alcohol dehydrogenase (NADP(+))); 1.1.1.209 (3(or 17)alpha-hydroxysteroid dehydrogenase); 1.1.1.21 (aldose reductase); 1.1.1.213 (3alpha-hydroxysteroid dehydrogenase (Re-specific)); 1.1.1.50 (3alpha-hydroxysteroid 3-dehydrogenase (Si-specific)); 1.1.1.62 (17beta-estradiol 17-dehydrogenase); 1.1.1.65 (pyridoxine 4-dehydrogenase); 1.1.1.91 (aryl-alcohol dehydrogenase (NADP(+))); 1.1.1.n11 (succinic semialdehyde reductase); 1.3.1.20 (trans-1,2-dihydrobenzene-1,2-diol dehydrogenase)

The same reaction in each source database:
- MetaCyc RXN0-5141: 4-nitrobenzyl alcohol + NADP+ <= 4-nitrobenzaldehyde + NADPH + H+
- Rhea 63496: 4-nitrobenzaldehyde + NADPH + H(+) = 4-nitrobenzyl alcohol + NADP(+)
- SABIO-RK 6758: H+ + NADPH + p-Nitrobenzaldehyde = NADP+ + p-Nitrobenzyl alcohol
- ModelSEED rxn26123 (RXN0-5141.c): NADPH + H+ + 4-nitrobenzaldehyde = NADP + 4-nitrobenzyl alcohol
